Sulfur metabolism in Zymomonas mobilis
Subsystem of Zymomonas mobilis ZM4 (BioModels BIOMD0000001088), a genome-scale metabolic model of Zymomonas mobilis. It holds 8 reactions and 10 genes.
The model assigns no subsystems; reactions are grouped by the KEGG pathway of their KEGG reaction, so a group may be only a fragment of its pathway.

reaction | equation | compartment | EC | gene rule | PMID
R01931: thiosulfate sulfurtransferase | Cyanide ion; Prussiate; CN-; Cyano; Cyanide + Thiosulfate; Hyposulfite -> 2 H+;Hydron + Sulfite; Sulfurous acid + Thiocyanate; Thiocyanic acid | cytoplasm | - | Q5NMH6 [ZMO1460] | -
R00529: sulfate adenylyltransferase subunit 1 AND 2 | ATP; Adenosine 5'-triphosphate + Sulfate; Sulfuric acid + H+;Hydron -> Diphosphate; Diphosphoric acid; Pyrophosphate; Pyrophosphoric acid; PPi + Adenylyl sulfate; Adenosine 5'-phosphosulfate; APS; 5'-Adenylyl sulfate | cytoplasm | 2.7.7.4 | Q5NRM6 [ZMO0004] and Q5NRM5 [ZMO0005] | -
R00509: nylylsulfate kinase | ATP; Adenosine 5'-triphosphate + Adenylyl sulfate; Adenosine 5'-phosphosulfate; APS; 5'-Adenylyl sulfate -> ADP; Adenosine 5'-diphosphate + 3'-Phosphoadenylyl sulfate; 3'-Phosphoadenosine 5'-phosphosulfate; 3'-Phospho-5'-adenylyl sulfate; PAPS + H+;Hydron | cytoplasm | 2.7.1.25 | Q5NRM7 [ZMO0003] | -
R02021: phosphoadenosine phosphosulfate reductase | 3'-Phosphoadenylyl sulfate; 3'-Phosphoadenosine 5'-phosphosulfate; 3'-Phospho-5'-adenylyl sulfate; PAPS + Thioredoxin; Reduced thioredoxin -> Adenosine 3',5'-bisphosphate; PAP; 3'-Phosphoadenylate; Phosphoadenosine phosphate + 2 H+;Hydron + Sulfite; Sulfurous acid + Thioredoxin disulfide; Oxidized thioredoxin; Thioredoxin sulfide | cytoplasm | 1.8.4.8 | Q5NRM3 [ZMO0007] | -
R00858: sulfite reductase (NADPH) hemoprotein alpha AND beta-component | 3 NADPH; TPNH; Reduced nicotinamide adenine dinucleotide phosphate + 5 H+;Hydron + Sulfite; Sulfurous acid -> 3 H2O;Water + 3 NADP+; NADP; Nicotinamide adenine dinucleotide phosphate; beta-Nicotinamide adenine dinucleotide phosphate; TPN; Triphosphopyridine nucleotide; beta-NADP+ + Hydrogen sulfide; Hydrogen-sulfide; H2S; Sulfide | cytoplasm | 1.8.1.2 | Q5NRM2 [ZMO0008] and Q5NRM1 [ZMO0009] | -
R00508: phosphoadenylate 3'- nucleotidase | H2O;Water + 3'-Phosphoadenylyl sulfate; 3'-Phosphoadenosine 5'-phosphosulfate; 3'-Phospho-5'-adenylyl sulfate; PAPS -> Orthophosphate; Phosphate; Phosphoric acid; Orthophosphoric acid + Adenylyl sulfate; Adenosine 5'-phosphosulfate; APS; 5'-Adenylyl sulfate | cytoplasm | 3.1.3.7 | Q5NPK2 [ZMO0734] | -
R01288: cystathionine gamma-synthase | Hydrogen sulfide; Hydrogen-sulfide; H2S; Sulfide + O-Succinyl-L-homoserine; O4-Succinyl-L-homoserine; O-Succinylhomoserine <-> Succinate; Succinic acid; Butanedionic acid; Ethylenesuccinic acid + H+;Hydron + L-Homocysteine; L-2-Amino-4-mercaptobutyric acid; Homocysteine | cytoplasm | 2.5.1.48 | - | -
R00897: cysteine synthase | Hydrogen sulfide; Hydrogen-sulfide; H2S; Sulfide + O-Acetyl-L-serine; O3-Acetyl-L-serine -> Acetate; Acetic acid; Ethanoic acid + H+;Hydron + L-Cysteine; L-2-Amino-3-mercaptopropionic acid | cytoplasm | 2.5.1.47 | Q5NPI8 [ZMO0748] and Q5NPB5 [ZMO0821] | -

Genes: Q5NRM6, Q5NRM5, Q5NRM7, Q5NRM3, Q5NRM2, Q5NRM1, Q5NMH6, Q5NPK2, Q5NPI8, Q5NPB5